Text mining of the figure suggests these Homo sapiens genes: TCF23, PPP4C, RELA, REL

Caption: Hypothetical scheme for polyP accumulation and function. PolyP accumulation depends on PhoB and (p)ppGpp synthesized either by the relA (stringent-response) pathway or by the phosphate starvation-inducible spoT pathway. The inhibition by (p)ppGpp of exopolyphosphatase PPX as one means of polyP accumulation and the dependence of rpoS expression on polyP are mentioned in the text. Dashed arrows indicate either a direct or an indirect effect on the synthesis or accumulation of the gene products.
Paper: Inorganic Polyphosphate in Escherichia coli: the Phosphate Regulon and the Stringent Response. Narayana N. Rao, et al. J Bacteriol. 1998 Apr;180(8):2186-2193. PMC107147, F8
Pathway figure: Hypothetical scheme for polyP accumulation and function
